an inositol (cpd43868) in ModelSEED biochemistry

formula C6H12O6, charge 0, mass 180.157; SMILES OC1C(O)C(O)C(O)C(O)C1O; InChIKey CDAISMWEOUEBRE-UHFFFAOYSA-N

Synonyms: 1,2,3,4,5,6-cyclohexanehexol

MetaCyc Inositols

Formed in:
- an inositol [inside] <=> an inositol [outside] (rxn58833)